Enzyme: JMJD6
Organism: Homo sapiens
Modification: cleavage
Protein name: Bifunctional arginine demethylase and lysyl-hydroxylase JMJD6

Substrates and sites (the sources may list a subunit or partner of the modifying enzyme):
- MEPCE: Arg171 [SIGNOR; PMID 32048991]